Pathway figure: Pathways of subcellular sphingolipid transport in yeast
Paper: Mutagenesis of the putative sterol-sensing domain of yeast Niemann Pick C–related protein reveals a primordial role in subcellular sphingolipid distribution. Krishnamurthy Malathi, et al. J Cell Biol. 2004 Feb 16;164(4):547-556. PMC2171978, F8

Caption: Pathways of subcellular sphingolipid transport in yeast. Ceramide is synthesized in the ER and transported by vesicular-dependent (1) and -independent (1a) pathways to the Golgi compartment. Conversion to complex sphingolipids (IPC, MIPC, and M(IP)2C) is followed by migration from the Golgi apparatus to the plasma membrane (2) or to vacuoles (3). In the sphingolipid recycling pathway, transport from the plasma membrane to vacuoles (4), or from vacuoles to the plasma membrane or the Golgi compartment (5 or 6), is selective between sphingolipids. Thus, in normal yeast, IPC accumulates in vacuoles, whereas M(IP)2C and to a lesser extent MIPC accumulate in the plasma membrane. In NCR1Y 718D strains, recycling is disturbed such that MIPC and M(IP)2C accumulate in the vacuole. The sequestration of MIPC results in diminished M(IP)2C synthesis and up-regulation of biosynthesis of MIPC from IPC.
